carbamylhydrazine
Danio rerio, Comparative Toxicogenomics Database, MeSH C010059

Carbamylhydrazine analog results in decreased expression of mRNA:
- cyp11a1.1, cyp17a1, cyp19a1a, fshb, fshr, gabrr1, GABRR2, gad1b, gad2, gnrhr1, gnrhr2, gnrhr4, hmgcra, hmgcrb, hsd17b3, hsd3b2, lepb, lhb, lhcgr, star (PMID 28834696)

Effects on cell and tissue processes:
- carbamylhydrazine analog results in decreased estrogen biosynthetic process, in Plasma (PMID 28834696)
- carbamylhydrazine analog results in decreased testosterone biosynthetic process, in Plasma (PMID 28834696)
